Proposed metabolic pathway for the biosynthesis of l-DOPA in Escherichia coli
Metabolic engineering of Escherichia coli BL21 (DE3) for de novo production of l-DOPA from d-glucose. Eric Fordjour, et al. Microb Cell Fact. 2019;18:74. PMC6482505, F4

Proposed metabolic pathway for the biosynthesis of l-DOPA in Escherichia coli. Double arrow indicates more enzyme reactions; Dashed lines indicate transcriptional inhibition; X indicates deleted genes; Bold arrow indicates overexpressed gene; galP galactose permease; glk glucokinase; G6P glucose-6-phosphate; F6P fructose-6-phosphate; G3P glyceraldehyde 3-phosphate; PEP phosphoenolpyruvate; tkkA transketolase A; E4P erythrose 4-phosphate; 6PGL 6-phospho d-glucono-1,5-lactone; Ru5P ribulose-5-phosphate, X5P xylulose-5-phosphate, R5P ribose-5-phosphate; S7P Sedoheptulose 7-phosphate; DAHP 3-deoxy-d-arabino-heptulosonate-7-phosphate synthase; CHA chorismate; PRE prephenate; HPPH 4 hydroxyphenylpyruvate; PHE phenylalanine; ppsA phosphoenolpyruvate synthase; tyrR tyrosine repressor; TCA tricarboxylic acid; tyrA chorismate mutase-prephenate dehydrogenase; tyrB tyrosine aminotransferase; aroF DAHP synthase feedback inhibited by tyrosine; aroG DAHP synthase feedback inhibited by phenylalanine; aroH DAHP synthase feedback inhibited by tryptophan; l-DOPA 3,4-dihydroxyphenyl-l-alanine; glpK glycerol kinase; glpD glycerol-3-phosphate dehydrogenase; tpiA triosephosphate isomerase; G3P glycerol-3-phosphate; DHAP dihydroxyacetone phosphate; EIICBGlc glucose-specific IICB component; EIIAGlc glucose-specific IIA component; pheA chorismate mutase/prephenate dehydratase

Text mining of the figure suggests these Homo sapiens genes: PGLS, PAEP
